Drug: Tricaprilin (JAN/USAN)
KEGG drug D01587

Properties:
- Formula: C27H50O6
- Exact mass: 470.3607
- Mol weight: 470.68

Efficacy:
- Dementia therapeutic agent, Pharmaceutic aid (excipient, solvent)

Comment:
- Treatment of Alzheimer's disease
- Same as: C13044

Cross-references:
- CAS: 538-23-8
- PubChem: 7848650
- ChEBI: 76978
- LigandBox: D01587
- NIKKAJI: J54.226A
